# HAT1
Organism: Homo sapiens
Modification: acetylation
Protein name: Histone acetyltransferase type B catalytic subunit

Substrates and sites (the sources may list a subunit or partner of the modifying enzyme):
1. H4C14: Lys13 [SIGNOR; PMID 28143904]
2. SMAD7: Lys64 [HPRD; PMID 12408818]; Lys70 [HPRD; PMID 12408818]